Bisphosphoglycerate mutase (Phosphoglycerate mutase 2, GPM2, UniProt Q12008)

Organism: Saccharomyces cerevisiae S288C
EC: 5.4.2.11
Copies in the complex: 2

Function
Could be non-functional.

Reactions catalysed
Glyceric acid 1,3-biphosphate <=> 2,3-Diphosphoglyceric acid
2,3-Diphosphoglyceric acid + Water <=> 3-Phosphoglyceric acid + Phosphate